Pathway: 1-deoxy-D-xylulose 5-phosphate biosynthesis
Organism: Helicobacter pylori (strain J99 / ATCC 700824) (Campylobacter pylori J99)

Class: Metabolic intermediate biosynthesis

Sub-pathway: 1-deoxy-D-xylulose 5-phosphate from D-glyceraldehyde 3-phosphate and pyruvate
Step 1 of 1: 1-deoxy-D-xylulose-5-phosphate synthase, gene dxs (jhp_0328), UniProt Q9ZM94, EC 2.2.1.7
  D-glyceraldehyde 3-phosphate + pyruvate + H(+) = 1-deoxy-D-xylulose 5-phosphate + CO2 [RHEA:12605]
  Cofactors: Mg(2+), thiamine diphosphate
  Evidence for the pathway: by sequence model
